Reaction: Reduced acceptor (MNXM1102420) + 3-sulfino-L-alanine (MNXM1364516) = L-alanine (MNXM1105732) + sulfur dioxide (MNXM4835) + Acceptor (MNXM8975)
Not balanced or not checked.
Compounds:
- Reduced acceptor (MNXM1102420; sabiorkM:3063)
- 3-sulfino-L-alanine (MNXM1364516; chebi:61085), C3H6NO4S, charge -1, SMILES [NH3+][C@@H](CS(=O)[O-])C(=O)[O-]
- L-alanine (MNXM1105732; chebi:57972), C3H7NO2, charge 0, SMILES C[C@H]([NH3+])C(=O)[O-]
- sulfur dioxide (MNXM4835; chebi:18422), O2S, charge 0, SMILES O=S=O
- Acceptor (MNXM8975; keggC:C00028)

The same reaction in each source database:
- SABIO-RK: Reduced acceptor + 3-Sulfino-L-alanine = L-Alanine + SO2 + Acceptor

Names: selenocysteine lyase
EC numbers: 4.4.1.16 (selenocysteine lyase)
Source identifiers: SABIO-RK 14595
MetaNetX MNXR172438
